L-asparagine biosynthesis I

Organism: Escherichia coli K-12 MG1655
Source: EcoCyc 27.1

Reaction steps:
1. L-glutamine + L-aspartate + ATP + H2O => H+ + L-glutamate + L-asparagine + diphosphate + AMP (EC 6.3.5.4; ASNSYNB-RXN)
   enzyme: L-aspartate:L-glutamine amido-ligase (AMP-forming), encoded by asnB (b0674); cofactors: Mg2+; inhibited by L-glutamate γ-methyl ester (competitive), (2S, 3S)-3-methylaspartate (competitive), 3-sulfinoalanine (competitive), AMPPNP (competitive); Km L-glutamine 120 µM, L-glutamine 660 µM, L-aspartate 850 µM, ATP 260 µM; kcat L-glutamine 0.75 /s, ATP 0.8 /s, L-aspartate 0.57 /s, L-glutamine 0.59 /s; evidence: experimental, PMID 7907328, 6102982. Note: An N-adenylated sulfoximine inhibitor of the AsnA enzyme was shown to inhibit AsnB, but by a different kinetic mechanism [PMID 11551215]. Chemically defined L-aspartate analogs were competitive inhibitors with respect to L-aspartate, interacting with its binding site [PMID 8691431].

Genes (1): asnB

Identifier: ASPARAGINE-BIOSYNTHESIS
Pathway class: Asparagine Biosynthesis
Part of: superpathway of L-asparagine biosynthesis
Linked pathways: L-aspartate -> L-aspartate biosynthesis
Evidence: experimental

Summary:
L-asparagine is synthesized in E. coli from L-aspartate by either of two reactions, utilizing either L-glutamine (this pathway) or ammonia (see L-asparagine biosynthesis II) as the amino group donor. Both reactions are ATP driven and yield AMP and pyrophosphate.

The first reaction is catalyzed only by asparagine synthetase B, while the second reaction is catalyzed by both asparagine synthetase A and asparagine synthetase B,

Null mutations in both encoding genes, asnA and asnB, result in asparagine auxotrophy, as does a null mutation only in asnB under conditions of ammonia-limited growth. A null mutation only in asnA has no observable phenotype.

The only known role of asparagine in the metabolism of E. coli is as a constituent of protein.

Review: Reitzer, L. (2004) "Biosynthesis of Glutamate, Aspartate, Asparagine, L-Alanine, and D-Alanine." EcoSal 3.6.1.3.
